Reaction: (4S)-4-hydroxy-5-phosphonooxypentane-2,3-dione (MNXM1092879) + ADP (MNXM40333) = (S)-4,5-dihydroxypentane-2,3-dione (MNXM1108056) + ATP (MNXM3)
Not balanced or not checked.
Compounds:
- (4S)-4-hydroxy-5-phosphonooxypentane-2,3-dione (MNXM1092879; biggM:dhptdp)
- ADP (MNXM40333; chebi:456216), C10H12N5O10P2, charge -3, SMILES NC1=NC=NC2=C1N=CN2[C@@H]1O[C@H](COP(=O)([O-])OP(=O)([O-])[O-])[C@@H](O)[C@H]1O
- (S)-4,5-dihydroxypentane-2,3-dione (MNXM1108056; chebi:29484), C5H8O4, charge 0, SMILES CC(=O)C(=O)[C@@H](O)CO
- ATP (MNXM3; chebi:30616), C10H12N5O13P3, charge -4, SMILES NC1=NC=NC2=C1N=CN2[C@@H]1O[C@H](COP(=O)([O-])OP(=O)([O-])OP(=O)([O-])[O-])[C@@H](O)[C@H]1O

The same reaction in each source database:
- BiGG: ADP C10H12N5O10P2 + H+ + (4S)-4-hydroxy-5-phosphonooxypentane-2,3-dione = ATP C10H12N5O13P3 + 4,5-dihydroxy-2,3-pentanedione

Names: Autoinducer-2 kinase

Source identifiers: BiGG AI2K
MetaNetX MNXR154512
